Organism: Fibrobacter succinogenes (strain ATCC 19169 / S85)

Sub-pathway: CTP from UDP
Step 2 of 2: CTP synthase, gene pyrG (Fisuc_1822), UniProt Q939R0, EC 6.3.4.2
  UTP + L-glutamine + ATP + H2O = CTP + L-glutamate + ADP + phosphate + 2 H(+) [RHEA:26426]
  L-glutamine + H2O = L-glutamate + NH4(+) [RHEA:15889]
  UTP + NH4(+) + ATP = CTP + ADP + phosphate + 2 H(+) [RHEA:16597]
  Regulation: Allosterically activated by GTP, when glutamine is the substrate; GTP has no effect on the reaction when ammonia is the substrate. The allosteric effector GTP functions by stabilizing the protein conformation that binds the tetrahedral intermediate(s) formed during glutamine hydrolysis. Inhibited by the product CTP, via allosteric rather than competitive inhibition.
  Evidence for the pathway: by sequence model

Pathway: CTP biosynthesis via de novo pathway (pyrimidine metabolism) in Fibrobacter succinogenes (strain ATCC 19169 / S85).
